RRAD
Type: protein
Organism: Homo sapiens
Identifier: P55042
Protein name: GTP-binding protein RAD

Curated causal relations that act on it:
1. CAMK2G (Calcium/calmodulin-dependent protein kinase type II subunit gamma) acts, with unknown effect, on RRAD by phosphorylation at Ser273 (AGTRRREsLGKKAKR).
  Evidence (PMID 9677319): Here we show that Rad serves as a substrate for phosphorylation by CaMKII, cAMP-dependent protein kinase (PKA), protein kinase C (PKC) and casein kinase II (CKII) with stoichiometries in vitro of 0.2-1.3 mol of phosphate/mol of Rad. By deletion and point mutation analysis we show that phosphorylation by CaMKII and PKA occurs on a single serine residue at position 273
2. CSNK2A1 (Casein kinase II subunit alpha) acts, with unknown effect, on RRAD by phosphorylation at Ser299 (KMAFRAKsKSCHDLS), Ser290 (GRIVARNsRKMAFRA), Ser257 (QIRLRRDsKEANARR), Ser273 (AGTRRREsLGKKAKR), Ser214 (LVRSREVsVDEGRAC).
  Evidence (PMID 9677319; in vitro): CKII phosphorylate multiple C-terminal serine residues, including Ser214, Ser257, Ser273, Ser290 and Ser299.   However, phosphorylation of Rad by PKC and CKII abolishes the interaction of Rad with calmodulin.
3. PRKACA (cAMP-dependent protein kinase catalytic subunit alpha) acts, with unknown effect, on RRAD by phosphorylation at Ser273 (AGTRRREsLGKKAKR).
  Evidence (PMID 9677319; in vitro): Rad serves as a substrate for phosphorylation by CaMKII, cAMP-dependent protein kinase (PKA), protein kinase C (PKC) and casein kinase II (CKII). Incubation of Rad with PKA decreases GTP binding by 60-70%, but this effect seems to be independent of phosphorylation, as it is observed with the Ser273-->Ala mutant of Rad containing a mutation at the site of PKA phosphorylation.
4. PRKCA (Protein kinase C alpha type) acts, with unknown effect, on RRAD by phosphorylation at Ser299 (KMAFRAKsKSCHDLS), Ser257 (QIRLRRDsKEANARR), Ser273 (AGTRRREsLGKKAKR), Ser290 (GRIVARNsRKMAFRA), Ser214 (LVRSREVsVDEGRAC).
  Evidence (PMID 9677319; in vitro): Here we show that Rad serves as a substrate for phosphorylation by CaMKII, cAMP-dependent protein kinase (PKA), protein kinase C (PKC) and casein kinase II (CKII) with stoichiometries in vitro of 0.2-1.3 mol of phosphate/mol of Rad.   PKC and CKII phosphorylate multiple C-terminal serine residues, including Ser214, Ser257, Ser273, Ser290 and Ser299.   However, phosphorylation of Rad by PKC and CKII abolishes the interaction of Rad with calmodulin. These findings suggest that the binding of Rad to calmodulin, as well as its ability to bind GTP, might be regulated by the activation of several serine kinases.
5. PRKCB (Protein kinase C beta type) acts, with unknown effect, on RRAD by phosphorylation at Ser273 (AGTRRREsLGKKAKR), Ser290 (GRIVARNsRKMAFRA), Ser299 (KMAFRAKsKSCHDLS), Ser214 (LVRSREVsVDEGRAC), Ser257 (QIRLRRDsKEANARR).
  Evidence (PMID 9677319; in vitro): Here we show that Rad serves as a substrate for phosphorylation by CaMKII, cAMP-dependent protein kinase (PKA), protein kinase C (PKC) and casein kinase II (CKII) with stoichiometries in vitro of 0.2-1.3 mol of phosphate/mol of Rad.   PKC and CKII phosphorylate multiple C-terminal serine residues, including Ser214, Ser257, Ser273, Ser290 and Ser299.   However, phosphorylation of Rad by PKC and CKII abolishes the interaction of Rad with calmodulin. These findings suggest that the binding of Rad to calmodulin, as well as its ability to bind GTP, might be regulated by the activation of several serine kinases.